MNXR193028: 8-amino-7-oxononanoate carboxylating dehydrogenase

Reaction: (7R,8S)-8-amino-7-(carboxyamino)nonanoate (MNXM1114753) + 2 H(+) (MNXM1) + (S)-2-amino-6-oxohexanoate residue (MNXM730445) = CO2 (MNXM13) + (8S)-8-amino-7-oxononanoate (MNXM726864) + a [protein]-L-lysine (MNXM729235)
Mass and charge balanced.
Compounds:
- (7R,8S)-8-amino-7-(carboxyamino)nonanoate (MNXM1114753; chebi:149470), C10H19N2O4, charge -1, SMILES C[C@H]([NH3+])[C@@H](CCCCCC(=O)[O-])NC(=O)[O-]
- H(+) (MNXM1; mnx:PROTON), H, charge 1, SMILES [H+]
- (S)-2-amino-6-oxohexanoate residue (MNXM730445; chebi:131803), C6H9NO2*2, charge 0, SMILES [*]N[C@@H](CCCC=O)C([*])=O
- CO2 (MNXM13; chebi:16526), CO2, charge 0, SMILES O=C=O
- (8S)-8-amino-7-oxononanoate (MNXM726864; chebi:149468), C9H17NO3, charge 0, SMILES C[C@H]([NH3+])C(=O)CCCCCC(=O)[O-]
- a [protein]-L-lysine (MNXM729235; metacycM:Protein-L-lysine), C6H13N2O*2, charge 1, SMILES [*]N[C@@H](CCCC[NH3+])C([*])=O
EC numbers: 2.6.1.121 (8-amino-7-oxononanoate carboxylating dehydrogenase)

The same reaction in each source database:
- MetaCyc RXN-21306: (8S)-8-amino-7-oxononanoate + a [protein]-L-lysine + CO2 => (7R,8S)-8-amino-7-(carboxyamino)nonanoate + a [protein]-(S)-2-amino-6-oxohexanoate + 2 H+
